HLA-DRB4
Type: protein
Organism: Homo sapiens
Identifier: P13762
Protein name: HLA class II histocompatibility antigen, DR beta 4 chain

Curated causal relations that act on it:
1. CIITA (MHC class II transactivator) increases the expression of HLA-DRB4 by transcriptional regulation (indirect).
  Evidence (PMID 10886240; Homo sapiens, helper T-lymphocyte): These results indicate that impaired up-regulation of HLA-DR in response to IFN-gamma results from insufficient induction of CIITA, but not from the signal from IFN-gamma receptor to the nucleus. The abnormal regulation of HLA-DR expression caused by impaired induction of CIITA may affect CD4+ T cell development in thymoma.
2. RFX complex (complex: RFXAP, RFXANK, RFX5) increases the expression of HLA-DRB4 by transcriptional regulation (indirect).
  Evidence (PMID 11258423; in vitro): The RFX complex is comprised of three proteins – RFX5, RFXB, and RFXAP – all of which are required for expression of MHCII genes In our current studies, we have utilized electrophoretic mobility shift assays to characterize the DNA binding of the RFX5(1–330)2•RFXAP•RFXB complex to the proximal regulatory region from the HLA-DRα gene to gain insight into the DNA binding properties of the RFX complex
3. MARCHF1 (E3 ubiquitin-protein ligase MARCHF1) destabilizes HLA-DRB4 by polyubiquitination at Lys254 (FIYFRNQkGHSGLQP).
  Evidence (PMID 19117940; Homo sapiens): Two E3 ligases, MARCH I and MARCH VIII, have been shown to polyubiquitinate lysine residue 225 in the cytoplasmic tail of I-Abeta and HLA-DRbeta. We show that lysine residue 219 in the cytoplasmic tail of DRalpha is also subject to polyubiquitination.
4. MARCHF8 (E3 ubiquitin-protein ligase MARCHF8) destabilizes HLA-DRB4 by polyubiquitination at Lys254 (FIYFRNQkGHSGLQP).
  Evidence (PMID 19117940; Homo sapiens): Two E3 ligases, MARCH I and MARCH VIII, have been shown to polyubiquitinate lysine residue 225 in the cytoplasmic tail of I-Abeta and HLA-DRbeta. We show that lysine residue 219 in the cytoplasmic tail of DRalpha is also subject to polyubiquitination.